Disease: Congenital hydrocephalus
KEGG disease H01677
Category: Congenital malformation

Congenital hydrocephalus (HYC) is a common birth defect in the circulation of the cerebrospinal fluid (CSF). It is characterized by ventricular dilatation. Although commonly considered a single disorder, hydrocephalus is a collection of a heterogeneous complex and multifactorial disorders. It may occur alone (non-syndromic) or as part of a syndrome with other anomalies. Almost 50% of all cases of hydrocephalus are congenital and these are usually associated with adverse neurological outcome. It is probably the consequence of abnormal brain development. Genetic factors are involved in the pathogenesis of this disease. Molecular genetic studies have revealed that the responsible gene for X-linked human congenital hydrocephalus is encoding for L1CAM. Although the recurrence risk for congenital hydrocephalus excluding X-linked hydrocephalus is low, recently, a few genes for autosomal recessive congenital hydrocephalus have been identified. Besides genetic factors, many other factors influence the development of congenital hydrocephalus, such as congenital malformations, intracerebral hemorrhage, maternal alcohol use, infection, and X-ray radiation during pregnancy.

Genes
* (HYC1) CCDC88C (coiled-coil and HOOK domain protein 88C)
* (HYC2) MPDZ (multiple PDZ domain crumbs cell polarity complex component)
* (HYC3) WDR81 (WD repeat domain 81)
* (HYC4/HYDCC1) TRIM71 (tripartite motif containing 71)
* (HYC5) SMARCC1 (SWI/SNF related BAF chromatin remodeling complex subunit C1)
* (HYDNP1) CFAP43 (cilia and flagella associated protein 43)

Pathways
* Tight junction (hsa04530)
* Cadherin signaling (hsa04519)

Networks
* Cadherin signaling (nt06549)

Subgroups
* X-linked hydrocephalus
* Congenital communicating hydrocephalus (HYDCC)
* Normal-pressure hydrocephalus (HYDNP)

Classification
* Human diseases in ICD-11 classification > 20 Developmental anomalies > Structural developmental anomalies primarily affecting one body system > Structural developmental anomalies of the nervous system > LA04  Congenital hydrocephalus
* Pathway-based classification of diseases > Cellular processes > nt06549  Cadherin signaling

Cross-references
* ICD-11: LA04
* MeSH: D006849 D006850
* OMIM: 236600 615219 617967 307000 618667 620241 236690

References
* Zhang J et al. Genetics of human hydrocephalus. J Neurol 253:1255-66 (2006) doi:10.1007/s00415-006-0245-5
* Drielsma A et al. Two novel CCDC88C mutations confirm the role of DAPLE in autosomal recessive congenital hydrocephalus. J Med Genet 49:708-12 (2012) PMID:23042809 [HYC1]
* Al-Dosari MS et al. Mutation in MPDZ causes severe congenital hydrocephalus. J Med Genet 50:54-8 (2013) PMID:23240096 [HYC2]
* Su J et al. Novel compound heterozygous frameshift variants in WDR81 associated with congenital hydrocephalus 3 with brain anomalies: First Chinese prenatal case confirms WDR81 involvement. Mol Genet Genomic Med 9:e1624 (2021) PMID:33724704 [HYC3]
* Furey CG et al. De Novo Mutation in Genes Regulating Neural Stem Cell Fate in Human Congenital Hydrocephalus. Neuron 99:302-314.e4 (2018) PMID:29983323 [HYC4_5]
* Morimoto Y et al. Nonsense mutation in CFAP43 causes normal-pressure hydrocephalus with ciliary abnormalities. Neurology 92:e2364-e2374 (2019) PMID:31004071 [HYDNP1]
